Regulation of hematopoiesis enabled by mfap4.2 Drer
GO-CAM causal activity model. Organism: Danio rerio.
Gene products: mfap4.2

Activities:
1. activity of mfap4.2 [mutant phenotype: PMID 32678226]
   is causally upstream of or within hematopoietic progenitor cell differentiation [mutant phenotype: PMID 32678226]